EC 3.4.22.27: cathepsin S (BRENDA) (part 18 of 19)
Reaction: similar to cathepsin L, but with much less activity on Z-Phe-Arg-/-NHMec, and additional information activity on the Z-Val-Val-Arg-/- compound

Purification:
- a method of zymography (substrate gel electrophoresis) is described to detect the activity of cathepsins K, L, S, and V from one cell extract/preparation; Homo sapiens [Wilder 2011]
- ammonium sulfate precipitation and phenyl-Sepharose column chromatography; Homo sapiens [Kramer 2007]
- native enzyme from lymph node; Bos taurus [Liu 2004]
- Ni2+ HiTrap column chromatography; Homo sapiens [Burden 2008]
- recombinant enzyme; Homo sapiens [Maubach 1997]
- solubilized and refolded recombinant enzyme; Homo sapiens [Vasiljeva 2005]

Renaturation:
- complete removal of urea phosphate buffer starting from 8 M; Homo sapiens [Burden 2008]
- folding is initiated by 100fold dilution of denatured-reduced proenzymes into folding buffers, generally containing 1-2 mM EDTA, most effective in promotion of procathepsin S folding is arginine (1 M); Homo sapiens [Kramer 2007]
- recombinant procathepsin S from inclusion bodies produced in Escherichia coli is renatured at pH 7.6 by a two-step dilution; Homo sapiens [Kopitar 1996]
- solubilization of recombinant enzyme from inclusion bodies after expression in Escherichia coli, refolding and reoxidizing; Homo sapiens [Vasiljeva 2005]

Application:
- diagnostics (an increased serum level of cathepsin S may serve as a biomarker for atherosclerosis and diabetes); Homo sapiens [Liu 2006]
- diagnostics (cathepsin S is a biomarker for adiposity and has relevance to atherogenesis); Homo sapiens [Taleb 2005]
- drug development (Cat S is an attractive therapeutic target and selective Cat S inhibitors may also modulate a number of other diseases such as rheumatoid arthritis, multiple sclerosis, myasthenia gravis, asthma, atherosclerosis and neuropathic pain); Homo sapiens [Irie 2008b]
- drug development (CatS is an appropriate drug target in autoimmune disorders); Homo sapiens [Luetzner 2008]
- drug development (CatS is involved in the pathogenesis of autoimmune disorders, atherosclerosis and obesity, therefore, it represents a promising pharmacological target for drug development); Homo sapiens [Markt 2008]
- drug development (brain-penetrating cathepsin S inhibitors demonstrate potential clinical utility for the treatment of multiple sclerosis and neuropathic pain); Homo sapiens [Irie 2008c]
- drug development (cat S is an attractive therapeutic target for the treatment of autoimmune disorders); Homo sapiens [Irie 2008a]
- drug development (discovery of orally bioavailable cathepsin S inhibitors for the reversal of neuropathic pain, cathepsin S inhibitors are attractive targets as immunological therapeutic agents); Mus musculus, Homo sapiens, Rattus norvegicus [Irie 2008d]
- drug development (enzyme may be a potential target in rheumatoid arthritis and obesity with its associated cardiovascular risks); Homo sapiens [Cheng 2008]
- drug development (importance of CATS in inflammatory processes, which has generated much interest in the development of CATS inhibitors as immunomodulatory therapeutics for immune disorders such as bronchial asthma, rheumatoid arthritis and psoriasis, CATS may also be an attractive target in neurodegenerative disorders associated with inflammation); Mus musculus [Wendt 2008]
- drug development (important role for cathepsin S in the regulation of ozone-induced airway hyperresponsiveness and neutrophil cell recruitment, cathepsin S may be a target in the treatment of oxidative stress-induced airway hyperresponsiveness and inflammation); Mus musculus [Williams 2009]
- drug development (increased risk of mortality and morbidity associates with cardiovascular calcification drives the development of new therapeutic strategies to prevent and potentially reverse this process, new therapeutic options may also include selective inhibition of catS); Mus musculus [Aikawa 2009]
- drug development (inhibition of the proteolytic activity of cathepsin S is an attractive target for drug development with such inhibitors having potential for modulation and regulation of autoimmune diseases such as multiple sclerosis and rheumatoid arthritis, and allergic disorders, such as asthma); Homo sapiens [Ayesa 2009]
- medicine; Mus musculus [Thurmond 2004]
- medicine (Cat-S or PAR2 inhibition might be a strategy to prevent microvascular disease in diabetes and other diseases); Homo sapiens [Kumar Vr 2016]
- medicine (cathepsin S activation of PAR-2 may represent a potential therapeutic target for amelioration of ocular surface inflammation in Sjögren's syndrome patients); Homo sapiens [BRENDA reference 753917]
- medicine (cathepsin S is a potential therapeutic target for regulation of major histocompatibility complex class II immune responses, possibly resulting in treatments for autoimmune diseases and allergic asthma); Mus musculus, Homo sapiens, Rattus norvegicus [Mason 2001]
- medicine (tear cathepsin S serves as a candidate biomarker for Sjögren's Syndrome); Homo sapiens [Hamm-Alvarez 2014]
- medicine (the inhibitor JNJ 10329670 is a candidate for immunosuppressive therapy of allergies and autoimmune diseases, completely reversible inhibition); Homo sapiens [Thurmond 2004]
- pharmacology (the enzyme might be a good target for development of inhibitors in treatment of collagen-induced arthritis and autoimmune myasthenia gravis); Mus musculus [Alper 2006]

Names used:
- Cat S; Homo sapiens, Rattus norvegicus, Mus musculus, Bos taurus [Cheng 2006, Tully 2006b, Liu 2004, Wang 2006, Beers 2005, Yang 2005, Tully 2006c, Bekkali 2007, Chatterjee 2007, Gauthier 2007, Gupta 2008, Patterson 2006, Irie 2008a, Irie 2008b, Irie 2008d, Li 2009]
- Cat-S; Mus musculus, Homo sapiens [Kumar Vr 2016]
- cath S; Homo sapiens [Ayesa 2009]
- cathepsin S; Homo sapiens, Mus musculus, Rattus norvegicus, Ovis aries, Ictalurus punctatus, Sus scrofa, Paralichthys olivaceus [Cheng 2008, de Nooijer 2009, Irie 2008a, Irie 2008b, Irie 2008c, Ayesa 2009, Leichsenring 2008, Wendt 2008, Aikawa 2009, Spielmann 2008, Polyakova 2009, Seo 2009, Luetzner 2008, Markt 2008, Irie 2008d, Williams 2009, Minematsu 2008, Yeh 2008, Sasaki 2010, Coppini 2010, Ameriks 2009a, Ameriks 2009b, Lee-Dutra 2010, Wiener 2010a, Wiener 2010b]
- cathepsin S; further papers [Li 2009, Lindahl 2009, Gu 2009, Burden 2009, Wiener 2010c, Schoenefuss 2009, Paraoan 2009, Samokhin 2010, Costantino 2009, Chen 2010, Clark 2009, Lorenz 2010, Deng 2010, Fontanesi 2010, Oliveira 2010, Baston-Buest 2010, Wilder 2011, Cai 2010a, Cai 2010b, Cai 2010c, Kim 2010, Hamm-Alvarez 2014, Fonovic 2013, Kim. M.; Jeon. J.; Song. J.; Suh. K.H.; Kim. Y.H.; Min. K.H.; Lee. K.O. 2013, Rauner 2014]
- cathepsin S; further papers [Li 2015, Barry 2012]
- cathepsin S-like cysteine proteinase; Heterodera avenae [Thakur 2014]
- cathepsin Sa; Tachysurus fulvidraco [Wang 2017]
- CatS; Homo sapiens, Mus musculus, Rattus norvegicus [Gustin 2005, Tully 2006a, Boes 2005, Rueckrich 2006, Grice 2006, Flannery 2006, Barclay 2007, Clark 2007, de Nooijer 2009, Irie 2008c, Leichsenring 2008, Wendt 2008, Aikawa 2009, Seo 2009, Luetzner 2008, Markt 2008, Dekita 2017]
- CatS (mature enzyme); Homo sapiens [Burden 2008]
- CatSPP (cathepsin S propeptide); Homo sapiens [Burden 2008]
- CTSS; Homo sapiens, Ictalurus punctatus, Mus musculus [Spielmann 2008, Minematsu 2008, Yeh 2008, Hamm-Alvarez 2014, BRENDA reference 753917, Kumar Vr 2016]
- Hacp-s; Heterodera avenae [Thakur 2014]
- PfCTSSa; Tachysurus fulvidraco [Wang 2017]
- PoCtS; Paralichthys olivaceus [Kim 2010]
- rs1136774 (A/G type single strand conformation polymorphism); Homo sapiens [Minematsu 2008]
- rs16827671 (A/G type single strand conformation polymorphism); Homo sapiens [Minematsu 2008]
- rs34495036 ((TCCC)ins/del type single strand conformation polymorphism); Homo sapiens [Minematsu 2008]
- rs35989725 ((CA)11/12 (VNTR) type single strand conformation polymorphism); Homo sapiens [Minematsu 2008]
- rs3754212 (T/C type single strand conformation polymorphism); Homo sapiens [Minematsu 2008]
- rs7534124 (A/G type single strand conformation polymorphism); Homo sapiens [Minematsu 2008]
- SoCatS; Sciaenops ocellatus [Sun 2016]

References:
[Mason 2001] Mason, C.S.; Lamers, M.B.; Henderson, I.M.; Monk, T.; Williams, D.H. Baculoviral expression and characterization of rodent cathepsin S (2001), Protein Expr. Purif., 23, 45-54.
[Maubach 1997] Maubach, G.; Schilling, K.; Rommerskirch, W.; Wenz, I.; Schultz, J.E.; Weber, E.; Wiederanders, B. The inhibition of cathepsin S by its propeptide-specificity and mechanism of action (1997), Eur. J. Biochem., 250, 745-750.
[Thurmond 2004] Thurmond, R.L.; Sun, S.; Sehon, C.A.; Baker, S.M.; Cai, H.; Gu, Y.; Jiang, W.; Riley, J.P.; Williams, K.N.; Edwards, J.P.; Karlsson, L. Identification of a potent and selective noncovalent cathepsin S inhibitor (2004), J. Pharmacol. Exp. Ther., 308, 268-276.
[Kopitar 1996] Kopitar, G.; Dolinar, M.; Strukelj, B.; Pungercar, B.; Turk, V. Folding and activation of human procathepsin S from inclusion bodies produced in Escherichia coli (1996), Eur. J. Biochem., 236, 558-562.
[Cheng 2006] Cheng, X.W.; Kuzuya, M.; Nakamura, K.; Di, Q.; Liu, Z.; Sasaki, T.; Kanda, S.; Jin, H.; Shi, G.P.; Murohara, T.; Yokota, M.; Iguchi, A. Localization of cysteine protease, cathepsin S, to the surface of vascular smooth muscle cells by association with integrin alphanubeta3 (2006), Am. J. Pathol., 168, 685-694.
[Liu 2006] Liu, J.; Ma, L.; Yang, J.; Ren, A.; Sun, Z.; Yan, G.; Sun, J.; Fu, H.; Xu, W.; Hu, C.; Shi, G.P. Increased serum cathepsin S in patients with atherosclerosis and diabetes (2006), Atherosclerosis, 186, 411-419.
[Gustin 2005] Gustin, D.J.; Sehon, C.A.; Wei, J.; Cai, H.; Meduna, S.P.; Khatuya, H.; Sun, S.; Gu, Y.; Jiang, W.; Thurmond, R.L.; Karlsson, L.; Edwards, J.P. Discovery and SAR studies of a novel series of noncovalent cathepsin S inhibitors (2005), Bioorg. Med. Chem. Lett., 15, 1687-1691.
[Alper 2006] Alper, P.B.; Liu, H.; Chatterjee, A.K.; Nguyen, K.T.; Tully, D.C.; Tumanut, C.; Li, J.; Harris, J.L.; Tuntland, T.; Chang, J.; Gordon, P.; Hollenbeck, T.; Karanewsky, D.S. Arylaminoethyl amides as noncovalent inhibitors of cathepsin S. Part 2: optimization of P1 and N-aryl (2006), Bioorg. Med. Chem. Lett., 16, 1486-1490.
[Tully 2006a] Tully, D.C.; Liu, H.; Alper, P.B.; Chatterjee, A.K.; Epple, R.; Roberts, M.J.; Williams, J.A.; Nguyen, K.T.; Woodmansee, D.H.; Tumanut, C.; Li, J.; Spraggon, G.; Chang, J.; Tuntland, T.; Harris, J.L.; Karanewsky, D.S. Synthesis and evaluation of arylaminoethyl amides as noncovalent inhibitors of cathepsin S. Part 3: heterocyclic P3 (2006), Bioorg. Med. Chem. Lett., 16, 1975-1980.
[Tully 2006b] Tully, D.C.; Liu, H.; Chatterjee, A.K.; Alper, P.B.; Williams, J.A.; Roberts, M.J.; Mutnick, D.; Woodmansee, D.H.; Hollenbeck, T.; Gordon, P.; Chang, J.; Tuntland, T.; Tumanut, C.; Li, J.; Harris, J.L.; Karanewsky, D.S. Arylaminoethyl carbamates as a novel series of potent and selective cathepsin S inhibitors (2006), Bioorg. Med. Chem. Lett., 16, 5107-5111.
[Liu 2004] Liu, W.; Spero, D.M. Cysteine protease cathepsin S as a key step in antigen presentation (2004), Drug News Perspect., 17, 357-363.
[Boes 2005] Boes, M.; van der Wel, N.; Peperzak, V.; Kim, Y.M.; Peters, P.J.; Ploegh, H. In vivo control of endosomal architecture by class II-associated invariant chain and cathepsin S (2005), Eur. J. Immunol., 35, 2552-2562.
[Taleb 2005] Taleb, S.; Lacasa, D.; Bastard, J.P.; Poitou, C.; Cancello, R.; Pelloux, V.; Viguerie, N.; Benis, A.; Zucker, J.D.; Bouillot, J.L.; Coussieu, C.; Basdevant, A.; Langin, D.; Clement, K. Cathepsin S, a novel biomarker of adiposity: relevance to atherogenesis (2005), FASEB J., 19, 1540-1542.
[Vasiljeva 2005] Vasiljeva, O.; Dolinar, M.; Pungercar, J.R.; Turk, V.; Turk, B. Recombinant human procathepsin S is capable of autocatalytic processing at neutral pH in the presence of glycosaminoglycans (2005), FEBS Lett., 579, 1285-1290.
[Wang 2006] Wang, B.; Sun, J.; Kitamoto, S.; Yang, M.; Grubb, A.; Chapman, H.A.; Kalluri, R.; Shi, G.P. Cathepsin S controls angiogenesis and tumor growth via matrix-derived angiogenic factors (2006), J. Biol. Chem., 281, 6020-6029.
[Beers 2005] Beers, C.; Burich, A.; Kleijmeer, M.J.; Griffith, J.M.; Wong, P.; Rudensky, A.Y. Cathepsin S controls MHC class II-mediated antigen presentation by epithelial cells in vivo (2005), J. Immunol., 174, 1205-1212.
[Yang 2005] Yang, H.; Kala, M.; Scott, B.G.; Goluszko, E.; Chapman, H.A.; Christadoss, P. Cathepsin S is required for murine autoimmune myasthenia gravis pathogenesis (2005), J. Immunol., 174, 1729-1737.
[Rueckrich 2006] Rueckrich, T.; Brandenburg, J.; Cansier, A.; Mueller, M.; Stevanovic, S.; Schilling, K.; Wiederanders, B.; Beck, A.; Melms, A.; Reich, M.; Driessen, C.; Kalbacher, H. Specificity of human cathepsin S determined by processing of peptide substrates and MHC class II-associated invariant chain (2006), Biol. Chem., 387, 1503-1511.
[Grice 2006] Grice, C.A.; Tays, K.; Khatuya, H.; Gustin, D.J.; Butler, C.R.; Wei, J.; Sehon, C.A.; Sun, S.; Gu, Y.; Jiang, W.; Thurmond, R.L.; Karlsson, L.; Edwards, J.P. The SAR of 4-substituted (6,6-bicyclic) piperidine cathepsin S inhibitors (2006), Bioorg. Med. Chem. Lett., 16, 2209-2212.
[Tully 2006c] Tully, D.C.; Liu, H.; Chatterjee, A.K.; Alper, P.B.; Epple, R.; Williams, J.A.; Roberts, M.J.; Woodmansee, D.H.; Masick, B.T.; Tumanut, C.; Li, J.; Spraggon, G.; Hornsby, M.; Chang, J.; Tuntland, T.; Hollenbeck, T.; Gordon, P.; Harris, J.L.; Karanewsky, D.S. Synthesis and SAR of arylaminoethyl amides as noncovalent inhibitors of cathepsin S: P3 cyclic ethers (2006), Bioorg. Med. Chem. Lett., 16, 5112-5117.
[Bekkali 2007] Bekkali, Y.; Thomson, D.S.; Betageri, R.; Emmanuel, M.J.; Hao, M.H.; Hickey, E.; Liu, W.; Patel, U.; Ward, Y.D.; Young, E.R.; Nelson, R.; Kukulka, A.; Brown, M.L.; Crane, K.; White, D.; Freeman, D.M.; Labadia, M.E.; Wildeson, J.; Spero, D.M. Identification of a novel class of succinyl-nitrile-based cathepsin S inhibitors (2007), Bioorg. Med. Chem. Lett., 17, 2465-2469.
[Chatterjee 2007] Chatterjee, A.K.; Liu, H.; Tully, D.C.; Guo, J.; Epple, R.; Russo, R.; Williams, J.; Roberts, M.; Tuntland, T.; Chang, J.; Gordon, P.; Hollenbeck, T.; Tumanut, C.; Li, J.; Harris, J.L. Synthesis and SAR of succinamide peptidomimetic inhibitors of cathepsin S (2007), Bioorg. Med. Chem. Lett., 17, 2899-2903.
[Gauthier 2007] Gauthier, J.Y.; Black, W.C.; Courchesne, I.; Cromlish, W.; Desmarais, S.; Houle, R.; Lamontagne, S.; Li, C.S.; Masse, F.; McKay, D.J.; Ouellet, M.; Robichaud, J.; Truchon, J.F.; Truong, V.L.; Wang, Q.; Percival, M.D. The identification of potent, selective, and bioavailable cathepsin S inhibitors (2007), Bioorg. Med. Chem. Lett., 17, 4929-4933.
[Gupta 2008] Gupta, S.; Singh, R.K.; Dastidar, S.; Ray, A.; Expert Opin. Ther. Targets 12, 291-299 (2008) Cysteine cathepsin S as an immunomodulatory target: present and future trends
[Flannery 2006] Flannery, T.; McQuaid, S.; McGoohan, C.; McConnell, R.S.; McGregor, G.; Mirakhur, M.; Hamilton, P.; Diamond, J.; Cran, G.; Walker, B.; Scott, C.; Martin, L.; Ellison, D.; Patel, C.; Nicholson, C.; Mendelow, D.; McCormick, D.; Johnston, P.G. Cathepsin S expression: An independent prognostic factor in glioblastoma tumours - A pilot study (2006), Int. J. Cancer, 119, 854-860.
[Patterson 2006] Patterson, A.W.; Wood, W.J.; Hornsby, M.; Lesley, S.; Spraggon, G.; Ellman, J.A. Identification of selective, nonpeptidic nitrile inhibitors of cathepsin S using the substrate activity screening method (2006), J. Med. Chem., 49, 6298-6307.
[Burden 2008] Burden, R.E.; Snoddy, P.; Buick, R.J.; Johnston, J.A.; Walker, B.; Scott, C.J. Recombinant cathepsin S propeptide attenuates cell invasion by inhibition of cathepsin L-like proteases in tumor microenvironment (2008), Mol. Cancer Ther., 7, 538-547.
[Barclay 2007] Barclay, J.; Clark, A.K.; Ganju, P.; Gentry, C.; Patel, S.; Wotherspoon, G.; Buxton, F.; Song, C.; Ullah, J.; Winter, J.; Fox, A.; Bevan, S.; Malcangio, M. Role of the cysteine protease cathepsin S in neuropathic hyperalgesia (2007), Pain, 130, 225-234.
[Clark 2007] Clark, A.K.; Yip, P.K.; Grist, J.; Gentry, C.; Staniland, A.A.; Marchand, F.; Dehvari, M.; Wotherspoon, G.; Winter, J.; Ullah, J.; Bevan, S.; Malcangio, M. Inhibition of spinal microglial cathepsin S for the reversal of neuropathic pain (2007), Proc. Natl. Acad. Sci. USA, 104, 10655-10660.
[Kramer 2007] Kramer, G.; Paul, A.; Kreusch, A.; Schueler, S.; Wiederanders, B.; Schilling, K. Optimized folding and activation of recombinant procathepsin L and S produced in Escherichia coli (2007), Protein Expr. Purif., 54, 147-156.
[Cheng 2008] Cheng, F.C.; Feng, J.J.; Chen, K.H.; Imanishi, H.; Fujishima, M.; Takekoshi, H.; Naoki, Y.; Shimoda, M. Chlorella powder inhibits the activities of peptidase cathepsin S, PLA2, cyclooxygenase-2, thromboxane synthase, tyrosine phosphatases, tumor necrosis factor-alpha converting enzyme, calpain and kinases (2008), Int. J. Food Sci. Nutr., 60 Suppl 1, 89-98.
[de Nooijer 2009] de Nooijer, R.; Bot, I.; von der Thuesen, J.H.; Leeuwenburgh, M.A.; Overkleeft, H.S.; Kraaijeveld, A.O.; Dorland, R.; van Santbrink, P.J.; van Heiningen, S.H.; Westra, M.M.; Kovanen, P.T.; Jukema, J.W.; van der Wall, E.E.; van Berkel, T.J.; Shi, G.P.; Biessen, E.A. Leukocyte cathepsin S is a potent regulator of both cell and matrix turnover in advanced atherosclerosis (2009), Arterioscler. Thromb. Vasc. Biol., 29, 188-194.
[Irie 2008a] Irie, O.; Ehara, T.; Iwasaki, A.; Yokokawa, F.; Sakaki, J.; Hirao, H.; Kanazawa, T.; Teno, N.; Horiuchi, M.; Umemura, I.; Gunji, H.; Masuya, K.; Hitomi, Y.; Iwasaki, G.; Nonomura, K.; Tanabe, K.; Fukaya, H.; Kosaka, T.; Snell, C.R.; Hallett, A. Discovery of selective and nonpeptidic cathepsin S inhibitors (2008), Bioorg. Med. Chem. Lett., 18, 3959-3962.
[Irie 2008b] Irie, O.; Yokokawa, F.; Ehara, T.; Iwasaki, A.; Iwaki, Y.; Hitomi, Y.; Konishi, K.; Kishida, M.; Toyao, A.; Masuya, K.; Gunji, H.; Sakaki, J.; Iwasaki, G.; Hirao, H.; Kanazawa, T.; Tanabe, K.; Kosaka, T.; Hart, T.W.; Hallett, A. 4-Amino-2-cyanopyrimidines: novel scaffold for nonpeptidic cathepsin S inhibitors (2008), Bioorg. Med. Chem. Lett., 18, 4642-4646.
[Irie 2008c] Irie, O.; Kosaka, T.; Kishida, M.; Sakaki, J.; Masuya, K.; Konishi, K.; Yokokawa, F.; Ehara, T.; Iwasaki, A.; Iwaki, Y.; Hitomi, Y.; Toyao, A.; Gunji, H.; Teno, N.; Iwasaki, G.; Hirao, H.; Kanazawa, T.; Tanabe, K.; Hiestand, P.C.; Malcangio, M.; Fox, A.J.; Bevan, S.J.; Yaqoob, M.; Culshaw, A.J.; Hart, T.W.; Hallet, A. Overcoming hERG issues for brain-penetrating cathepsin S inhibitors: 2-cyanopyrimidines. Part 2 (2008), Bioorg. Med. Chem. Lett., 18, 5280-5284.
[Ayesa 2009] Ayesa, S.; Lindquist, C.; Agback, T.; Benkestock, K.; Classon, B.; Henderson, I.; Hewitt, E.; Jansson, K.; Kallin, A.; Sheppard, D.; Samuelsson, B. Solid-phase parallel synthesis and SAR of 4-amidofuran-3-one inhibitors of cathepsin S: effect of sulfonamides P3 substituents on potency and selectivity (2009), Bioorg. Med. Chem., 17, 1307-1324.
[Leichsenring 2008] Leichsenring, A.; Baecker, I.; Wendt, W.; Andriske, M.; Schmitz, B.; Stichel, C.C.; Luebbert, H. Differential expression of cathepsin S and X in the spinal cord of a rat neuropathic pain model (2008), BMC Neurosci., 9, 80.
[Wendt 2008] Wendt, W.; Luebbert, H.; Stichel, C.C. Upregulation of cathepsin S in the aging and pathological nervous system of mice (2008), Brain Res., 1232, 7-20.
[Aikawa 2009] Aikawa, E.; Aikawa, M.; Libby, P.; Figueiredo, J.L.; Rusanescu, G.; Iwamoto, Y.; Fukuda, D.; Kohler, R.H.; Shi, G.P.; Jaffer, F.A.; Weissleder, R. Arterial and aortic valve calcification abolished by elastolytic cathepsin S deficiency in chronic renal disease (2009), Circulation, 119, 1785-1794.
[Spielmann 2008] Spielmann, N.; Mutch, D.M.; Rousseau, F.; Tores, F.; Hager, J.; Bertrais, S.; Basdevant, A.; Tounian, P.; Dubern, B.; Galan, P.; Clement, K. Cathepsin S genotypes are associated with Apo-A1 and HDL-cholesterol in lean and obese French populations (2008), Clin. Genet., 74, 155-163.
[Polyakova 2009] Polyakova, O.; Dear, D.; Stern, I.; Martin, S.; Hirst, E.; Bawumia, S.; Nash, A.; Dodson, G.; Bronstein, I.; Bayley, P.M. Proteolysis of prion protein by cathepsin S generates a soluble beta-structured intermediate oligomeric form, with potential implications for neurotoxic mechanisms (2009), Eur. Biophys. J., 38, 209-218.
[Seo 2009] Seo, H.R.; Bae, S.; Lee, Y.S. Radiation-induced cathepsin S is involved in radioresistance (2009), Int. J. Cancer, 124, 1794-1801.
[Luetzner 2008] Luetzner, N.; Kalbacher, H. Quantifying cathepsin S activity in antigen presenting cells using a novel specific substrate (2008), J. Biol. Chem., 283, 36185-36194.
[Markt 2008] Markt, P.; McGoohan, C.; Walker, B.; Kirchmair, J.; Feldmann, C.; De Martino, G.; Spitzer, G.; Distinto, S.; Schuster, D.; Wolber, G.; Laggner, C.; Langer, T. Discovery of novel cathepsin S inhibitors by pharmacophore-based virtual high-throughput screening (2008), J. Chem. Inf. Model., 48, 1693-1705.
[Irie 2008d] Irie, O.; Kosaka, T.; Ehara, T.; Yokokawa, F.; Kanazawa, T.; Hirao, H.; Iwasaki, A.; Sakaki, J.; Teno, N.; Hitomi, Y.; Iwasaki, G.; Fukaya, H.; Nonomura, K.; Tanabe, K.; Koizumi, S.; Uchiyama, N.; Bevan, S.J.; Malcangio, M.; Gentry, C.; Fox, A.J.; Yaqoob, M.; Culshaw, A.J.; Allan Hallett, A.J. Discovery of orally bioavailable cathepsin S inhibitors for the reversal of neuropathic pain (2008), J. Med. Chem., 51, 5502-5505.
[Williams 2009] Williams, A.S.; Eynott, P.R.; Leung, S.Y.; Nath, P.; Jupp, R.; De Sanctis, G.T.; Resnick, R.; Adcock, I.M.; Chung, K.F. Role of cathepsin S in ozone-induced airway hyperresponsiveness and inflammation (2009), Pulm. Pharmacol. Ther., 22, 27-32.
[Minematsu 2008] Minematsu, N.; Nakamura, H.; Furuuchi, M.; Nakajima, T.; Takahashi, S.; Tsujimura, S.; Tateno, H.; Ishizaka, A. Common functional polymorphisms in the cathepsin S promoter in Japanese subjects: possible contribution to pulmonary emphysema (2008), Respirology, 13, 498-504.
[Yeh 2008] Yeh, H.Y.; Klesius, P.H. Molecular cloning, sequencing and characterization of channel catfish (Ictalurus punctatus, Rafinesque 1818) cathepsin S gene (2008), Vet. Immunol. Immunopathol., 126, 382-387.
[Sasaki 2010] Sasaki, T.; Kuzuya, M.; Nakamura, K.; Cheng, X.W.; Hayashi, T.; Song, H.; Hu, L.; Okumura, K.; Murohara, T.; Iguchi, A.; Sato, K. AT1 blockade attenuates atherosclerotic plaque destabilization accompanied by the suppression of cathepsin S activity in apoE-deficient mice (2010), Atherosclerosis, 210, 430-437.
[Coppini 2010] Coppini, L.P.; Barros, N.M.; Oliveira, M.; Hirata, I.Y.; Alves, M.F.; Paschoalin, T.; Assis, D.M.; Juliano, M.A.; Puzer, L.; Broemme, D.; Carmona, A.K. Plasminogen hydrolysis by cathepsin S and identification of derived peptides as selective substrate for cathepsin V and cathepsin L inhibitor (2010), Biol. Chem., 391, 561-570.
[Ameriks 2009a] Ameriks, M.K.; Axe, F.U.; Bembenek, S.D.; Edwards, J.P.; Gu, Y.; Karlsson, L.; Randal, M.; Sun, S.; Thurmond, R.L.; Zhu, J. Pyrazole-based cathepsin S inhibitors with arylalkynes as P1 binding elements (2009), Bioorg. Med. Chem. Lett., 19, 6131-6134.
[Ameriks 2009b] Ameriks, M.K.; Cai, H.; Edwards, J.P.; Gebauer, D.; Gleason, E.; Gu, Y.; Karlsson, L.; Nguyen, S.; Sun, S.; Thurmond, R.L.; Zhu, J. Pyrazole-based arylalkyne cathepsin S inhibitors. Part II: optimization of cellular potency (2009), Bioorg. Med. Chem. Lett., 19, 6135-6139.
[Lee-Dutra 2010] Lee-Dutra, A.; Wiener, D.K.; Arienti, K.L.; Liu, J.; Mani, N.; Ameriks, M.K.; Axe, F.U.; Gebauer, D.; Desai, P.J.; Nguyen, S.; Randal, M.; Thurmond, R.L.; Sun, S.; Karlsson, L.; Edwards, J.P.; Jones, T.K.; Grice, C.A. Discovery and SAR of novel pyrazole-based thioethers as cathepsin S inhibitors: part 1 (2010), Bioorg. Med. Chem. Lett., 20, 2370-2374.
[Wiener 2010a] Wiener, J.J.; Wickboldt, A.T.; Wiener, D.K.; Lee-Dutra, A.; Edwards, J.P.; Karlsson, L.; Nguyen, S.; Sun, S.; Jones, T.K.; Grice, C.A. Discovery and SAR of novel pyrazole-based thioethers as cathepsin S inhibitors. Part 2: Modification of P3, P4, and P5 regions (2010), Bioorg. Med. Chem. Lett., 20, 2375-2378.
[Wiener 2010b] Wiener, D.K.; Lee-Dutra, A.; Bembenek, S.; Nguyen, S.; Thurmond, R.L.; Sun, S.; Karlsson, L.; Grice, C.A.; Jones, T.K.; Edwards, J.P. Thioether acetamides as P3 binding elements for tetrahydropyrido-pyrazole cathepsin S inhibitors (2010), Bioorg. Med. Chem. Lett., 20, 2379-2382.
[Li 2009] Li, J.; Petrassi, H.; Tumanut, C.; Masick, B.; Trussell, C.; Harris, J. Substrate optimization for monitoring cathepsin C activity in live cells (2009), Bioorg. Med. Chem., 17, 1064-1070.
[Lindahl 2009] Lindahl, C.; Simonsson, M.; Bergh, A.; Thysell, E.; Antti, H.; Sund, M.; Wikstroem, P. Increased levels of macrophage-secreted cathepsin S during prostate cancer progression in TRAMP mice and patients (2009), Cancer Genomics Proteomics, 6, 149-159.
[Gu 2009] Gu, F.F.; Lue, S.Z.; Chen, Y.D.; Zhou, Y.J.; Song, X.T.; Jin, Z.N.; Liu, H. Relationship between plasma cathepsin S and cystatin C levels and coronary plaque morphology of mild to moderate lesions: an in vivo study using intravascular ultrasound (2009), Chin. Med. Sci., 122, 2820-2826.
[Burden 2009] Burden, R.E.; Gormley, J.A.; Jaquin, T.J.; Small, D.M.; Quinn, D.J.; Hegarty, S.M.; Ward, C.; Walker, B.; Johnston, J.A.; Olwill, S.A.; Scott, C.J. Antibody-mediated inhibition of cathepsin S blocks colorectal tumor invasion and angiogenesis (2009), Clin. Cancer Res., 15, 6042-6051.
[Wiener 2010c] Wiener, J.J.; Sun, S.; Thurmond, R.L. Recent advances in the design of cathepsin S inhibitors (2010), Curr. Top. Med. Chem., 10, 717-732.
[Schoenefuss 2009] Schoenefuss, A.; Wendt, W.; Schattling, B.; Schulten, R.; Hoffmann, K.; Stuecker, M.; Tigges, C.; Luebbert, H.; Stichel, C. Upregulation of cathepsin S in psoriatic keratinocytes (2009), Exp. Dermatol., 19, e80-e88.
[Paraoan 2009] Paraoan, L.; Gray, D.; Hiscott, P.; Garcia-Finana, M.; Lane, B.; Damato, B.; Grierson, I. Cathepsin S and its inhibitor cystatin C: imbalance in uveal melanoma (2009), Front. Biosci., 14, 2504-2513.
[Samokhin 2010] Samokhin, A.O.; Lythgo, P.A.; Gauthier, J.Y.; Percival, M.D.; Broemme, D. Pharmacological inhibition of cathepsin S decreases atherosclerotic lesions in Apoe-/- mice (2010), J. Cardiovasc. Pharmacol., 56, 98-105.
[Costantino 2009] Costantino, C.M.; Ploegh, H.L.; Hafler, D.A. Cathepsin S regulates class II MHC processing in human CD4+ HLA-DR+ T cells (2009), J. Immunol., 183, 945-952.
[Chen 2010] Chen, J.C.; Uang, B.J.; Lyu, P.C.; Chang, J.Y.; Liu, K.J.; Kuo, C.C.; Hsieh, H.P.; Wang, H.C.; Cheng, C.S.; Chang, Y.H.; Chang, M.D.; Chang, W.S.; Lin, C.C. Design and synthesis of alpha-ketoamides as cathepsin S inhibitors with potential applications against tumor invasion and angiogenesis (2010), J. Med. Chem., 53, 4545-4549.
[Clark 2009] Clark, A.K.; Yip, P.K.; Malcangio, M. The liberation of fractalkine in the dorsal horn requires microglial cathepsin S (2009), J. Neurosci., 29, 6945-6954.
[Lorenz 2010] Lorenz, J.C.; Busacca, C.A.; Feng, X.; Grinberg, N.; Haddad, N.; Johnson, J.; Kapadia, S.; Lee, H.; Saha, A.; Sarvestani, M.; Spinelli, E.M.; Varsolona, R.; Wei, X.; Zeng, X.; Senanayake, C.H. Large-scale asymmetric synthesis of a cathepsin S inhibitor (2010), J. Org. Chem., 75, 1155-1161.
[Deng 2010] Deng, X.; Liang, J.T.; Peterson, M.; Rynberg, R.; Cheung, E.; Mani, N.S. Practical synthesis of a Cathepsin S inhibitor: route identification, purification strategies, and serendipitous discovery of a crystalline salt form (2010), J. Org. Chem., 75, 1940-1947.
[Fontanesi 2010] Fontanesi, L.; Speroni, C.; Buttazzoni, L.; Scotti, E.; Costa, L.N.; Davoli, R.; Russo, V. Association between cathepsin L (CTSL) and cathepsin S (CTSS) polymorphisms and meat production and carcass traits in Italian Large White pigs (2010), Meat Sci., 85, 331-338.
[Oliveira 2010] Oliveira, M.; Torquato, R.J.; Alves, M.F.; Juliano, M.A.; Broemme, D.; Barros, N.M.; Carmona, A.K. Improvement of cathepsin S detection using a designed FRET peptide based on putative natural substrates (2010), Peptides, 31, 562-567.
[Baston-Buest 2010] Baston-Buest, D.M.; Schanz, A.; Buest, S.; Fischer, J.C.; Kruessel, J.S.; Hess, A.P. The embryos cystatin C and F expression functions as a protective mechanism against the maternal proteinase cathepsin S in mice (2010), Reproduction, 139, 741-748.
[Wilder 2011] Wilder, C.L.; Park, K.Y.; Keegan, P.M.; Platt, M.O. Manipulating substrate and pH in zymography protocols selectively distinguishes cathepsins K, L, S, and V activity in cells and tissues (2011), Arch. Biochem. Biophys., 516, 52-57.
[Cai 2010a] Cai, J.; Baugh, M.; Black, D.; Long, C.; Jonathan Bennett, D.; Dempster, M.; Fradera, X.; Gillespie, J.; Andrews, F.; Boucharens, S.; Bruin, J.; Cameron, K.S.; Cumming, I.; Hamilton, W.; Jones, P.S.; Kaptein, A.; Kinghorn, E.; Maidment, M.; Martin, I.; Mitchell, A.; Rankovic, Z.; Robinson, J.; Scullion, P.; Uitdehaag, J.C.; Vink, P.; Westwood, P.; van Zeeland, M.; van Berkom, L.; Bastiani, M.; Meulemans, T. 6-Phenyl-1H-imidazo[4,5-c]pyridine-4-carbonitrile as cathepsin S inhibitors (2010), Bioorg. Med. Chem. Lett., 20, 4350-4354.
[Cai 2010b] Cai, J.; Bennett, D.J.; Rankovic, Z.; Dempster, M.; Fradera, X.; Gillespie, J.; Cumming, I.; Finlay, W.; Baugh, M.; Boucharens, S.; Bruin, J.; Cameron, K.S.; Hamilton, W.; Kerr, J.; Kinghorn, E.; McGarry, G.; Robinson, J.; Scullion, P.; Uitdehaag, J.C.; van Zeeland, M.; Potin, D.; Saniere, L.; Fouquet, A.; Chevallier, F.; Deronzier, H.; Dorleans, C.; Nicolai, E. 2-Phenyl-9H-purine-6-carbonitrile derivatives as selective cathepsin S inhibitors (2010), Bioorg. Med. Chem. Lett., 20, 4447-4450.
[Cai 2010c] Cai, J.; Fradera, X.; van Zeeland, M.; Dempster, M.; Cameron, K.S.; Bennett, D.J.; Robinson, J.; Popplestone, L.; Baugh, M.; Westwood, P.; Bruin, J.; Hamilton, W.; Kinghorn, E.; Long, C.; Uitdehaag, J.C. 4-(3-Trifluoromethylphenyl)-pyrimidine-2-carbonitrile as cathepsin S inhibitors: N3, not N1 is critically important (2010), Bioorg. Med. Chem. Lett., 20, 4507-4510.
[Kim 2010] Kim, N.Y.; Ahn, S.J.; Lee, A.R.; Seo, J.S.; Kim, M.S.; Kim, J.K.; Chung, J.K.; Lee, H.H. Cloning, expression analysis and enzymatic characterization of cathepsin S from olive flounder (Paralichthys olivaceus) (2010), Comp. Biochem. Physiol. B, 157, 238-247.
[Hamm-Alvarez 2014] Hamm-Alvarez, S.; Janga, S.; Edman, M.; Madrigal, S.; Shah, M.; Frousiakis, S.; Renduchintala, K.; Zhu, J.; Bricel, S.; Silka, K.; Bach, D.; Heur, M.; Christianakis, S.; Arkfeld, D.; Irvine, J.; Mack, W.; Stohl, W. Tear cathepsin s as a candidate biomarker for sjögrens syndrome (2014), Arthritis Rheumatol., 66, 1872-1881.
[Fonovic 2013] Fonovic, U.P.; Jevnikar, Z.; Kos, J. Cathepsin S generates soluble CX3CL1 (fractalkine) in vascular smooth muscle cells (2013), Biol. Chem., 394, 1349-1352.
[Kim. M.; Jeon. J.; Song. J.; Suh. K.H.; Kim. Y.H.; Min. K.H.; Lee. K.O. 2013] Kim. M.; Jeon. J.; Song. J.; Suh. K.H.; Kim. Y.H.; Min. K.H.; Lee. K.O. Synthesis of proline analogues as potent and selective cathepsin S inhibitors (2013), Bioorg. Med. Chem. Lett., 23, 3140-3144.
[Rauner 2014] Rauner, M.; Foeger-Samwald, U.; Kurz, M.F.; Bruenner-Kubath, C.; Schamall, D.; Kapfenberger, A.; Varga, P.; Kudlacek, S.; Wutzl, A.; Hoeger, H.; Zysset, P.K.; Shi, G.P.; Hofbauer, L.C.; Sipos, W.; Pietschmann, P. Cathepsin S controls adipocytic and osteoblastic differentiation, bone turnover, and bone microarchitecture (2014), Bone, 64, 281-287.
[Thakur 2014] Thakur, P.K.; Kumar, M.; Kumar, J.; Gantasala, N.P.; Rao, U. Structural and functional analysis of cathepsin S of Heterodera spp: a promising candidate for its control (2014), Indian J. Exp. Biol., 52, 223-231.
[Li 2015] Li, X.; Cheng, X.W.; Hu, L.; Wu, H.; Guo-Ping, H.; Hao, C.N.; Jiang, H.; Zhu, E.; Huang, Z.; Inoue, A.; Sasaki, T.; Du, Q.; Takeshita, K.; Okumura, K.; Murohara, T.; Kuzuya, M. Cathepsin S activity controls ischemia-induced neovascularization in mice (2015), Int. J. Cardiol., 183, 198-208.
[Barry 2012] Barry, Z.T.; Platt, M.O. Cathepsin S cannibalism of cathepsin K as a mechanism to reduce type I collagen degradation (2012), J. Biol. Chem., 287, 27723-27730.
[Wang 2017] Wang, Y.; Liu, X.; Lv, S.; Ren, J.; Ke, F. Identification and activity of a paralog of cathepsin S from yellow catfish (Pelteobagrus fulvidraco) involved in immune response (2017), Fish Shellfish Immunol., 61, 16-23 .
[Dekita 2017] Dekita, M.; Wu, Z.; Ni, J.; Zhang, X.; Liu, Y.; Yan, X.; Nakanishi, H.; Takahashi, I. Cathepsin S is involved in Th17 differentiation through the upregulation of IL-6 by activating PAR-2 after systemic exposure to lipopolysaccharide from Porphyromonas gingivalis (2017), Front. Pharmacol., 8, 470 .
[Sun 2016] Sun, B.G.; Chi, H. Cathepsin S of Sciaenops ocellatus identification, transcriptional expression and enzymatic activity (2016), Int. J. Biol. Macromol., 82, 76-82 .
[BRENDA reference 753917] BRENDA reference 753917 
[Kumar Vr 2016] Kumar Vr, S.; Darisipudi, M.N.; Steiger, S.; Devarapu, S.K.; Tato, M.; Kukarni, O.P.; Mulay, S.R.; Thomasova, D.; Popper, B.; Demleitner, J.; Zuchtriegel, G.; Reichel, C.; Cohen, C.D.; Lindenmeyer, M.T.; Liapis, H.; Moll, S.; Reid, E.; Stitt, A.W.; Schott, B.; Gruner, S.; Haap, W.; Ebeling, M.; Hartmann, G. Cathepsin S cleavage of protease-activated receptor-2 on endothelial cells promotes microvascular diabetes complications (2016), J. Am. Soc. Nephrol., 27, 1635-1649 .